One subsystem of iCHOv1_DG44, a genome-scale metabolic model of Cricetulus griseus: 51 reactions.
The model file names no subsystems; reactions are grouped by the subsystem or pathway that their identifiers have in BiGG, VMH, KEGG or MetaCyc, so a group may be only a fragment of its pathway.

- 3',5'-Cyclic GMP [cytosol] ⇌ 3',5'-Cyclic GMP [nucleus]. 35cGMP nuclear transport, no gene assigned. MetaNetX MNXR94849.
- ATP [cytosol] ⇌ ATP [nucleus]. ATP diffusion in nucleus, no gene assigned. MetaNetX MNXR96140.
- Biocyt c [cytosol] ⇌ Biocyt c [nucleus]. Biocytin transport, nuclear, no gene assigned. MetaNetX MNXR96263.
- Biotin [cytosol] ⇌ Biotin [nucleus]. Biotin transport, nuclear, no gene assigned. Rhea 28459, 28461; MetaNetX MNXR96333.
- Choline [cytosol] ⇌ Choline [nucleus]. Choline transport, nuclear through pores, no gene assigned. Rhea 32753, 32754; MetaNetX MNXR96693.
- DGTP [cytosol] ⇌ DGTP [nucleus]. DGTP diffusion in nucleus, no gene assigned. MetaNetX MNXR97328.
- CMP-N-acetylneuraminate [nucleus] → CMP-N-acetylneuraminate [cytosol]. CMP-Sia nuclear export, no gene assigned. MetaNetX MNXR96802.
- DIDP; 2'-deoxyinosine-5'-diphosphate(3-) [cytosol] ⇌ DIDP; 2'-deoxyinosine-5'-diphosphate(3-) [nucleus]. DIDP nuclear transport, no gene assigned. MetaNetX MNXR97458.
- DITP(4-) [cytosol] ⇌ DITP(4-) [nucleus]. DITP nuclear transport, no gene assigned. MetaNetX MNXR97482.
- CoA [cytosol] ⇌ CoA [nucleus]. Coenzyme A transport  nuclear, no gene assigned. MetaNetX MNXR96815.
- Acetyl-CoA [cytosol] ⇌ Acetyl-CoA [nucleus]. Acetyl CoA transport  nuclear, no gene assigned. MetaNetX MNXR95223.
- Deamino-NAD+ [cytosol] ⇌ Deamino-NAD+ [nucleus]. DNAD transport, nuclear trhough pore, no gene assigned. MetaNetX MNXR97625.
- CTP [cytosol] ⇌ CTP [nucleus]. CTP diffusion in nucleus, no gene assigned. MetaNetX MNXR96946.
- DTDP [cytosol] ⇌ DTDP [nucleus]. DTDP nuclear transport, no gene assigned. MetaNetX MNXR97803.
- DTTP [cytosol] ⇌ DTTP [nucleus]. DTTP diffusion in nucleus, no gene assigned. MetaNetX MNXR97810.
- DUDP [cytosol] ⇌ DUDP [nucleus]. DUDP nuclear transport, no gene assigned. MetaNetX MNXR97812.
- DUMP [cytosol] ⇌ DUMP [nucleus]. DUMP nuclear transport, no gene assigned. MetaNetX MNXR97813.
- Cytidine [cytosol] ⇌ Cytidine [nucleus]. Cytidine  transport in nucleus, no gene assigned. MetaNetX MNXR97043.
- Deoxyuridine [cytosol] ⇌ Deoxyuridine [nucleus]. Deoxyuridine  transport in nucleus, no gene assigned. MetaNetX MNXR97819.
- Acetylcholine [nucleus] ⇌ Acetylcholine [cytosol]. Acetylcholin transport, nuclear trhough pores, no gene assigned. MetaNetX MNXR95267.
- DATP [cytosol] ⇌ DATP [nucleus]. DATP diffusion in nucleus, no gene assigned. MetaNetX MNXR97176.
- DCTP [cytosol] ⇌ DCTP [nucleus]. DCTP diffusion in nucleus, no gene assigned. MetaNetX MNXR97205.
- N-Acetylneuraminate [cytosol] → N-Acetylneuraminate [nucleus]. N-acetylneuraminate nuclear import, no gene assigned. Rhea 28994, 28993; MetaNetX MNXR95292.
- 4 hydroxy retinoic acid [cytosol] ⇌ 4 hydroxy retinoic acid [nucleus]. 4-hydroxyretinoic acid transport, Nuclear, no gene assigned. MetaNetX MNXR100704.
- IDP [cytosol] ⇌ IDP [nucleus]. IDP nuclear transport, no gene assigned. MetaNetX MNXR100809.
- ITP [cytosol] ⇌ ITP [nucleus]. ITP nuclear transport, no gene assigned. MetaNetX MNXR100893.
- GMP [cytosol] ⇌ GMP [nucleus]. GMP nuclear transport, no gene assigned. MetaNetX MNXR100386.
- L-Lysine [cytosol] ⇌ L-Lysine [nucleus]. L-lysine transport, nuclear, no gene assigned. MetaNetX MNXR101269.
- Hydrogen peroxide [cytosol] ⇌ Hydrogen peroxide [nucleus]. Hydrogen peroxide nuclear transport, no gene assigned. MetaNetX MNXR98640.
- H2O [nucleus] ⇌ H2O [cytosol]. H2O transport  nuclear, no gene assigned. Rhea 29668, 29669; MetaNetX MNXR98641.
- 1D-myo-Inositol 1-phosphate [cytosol] ⇌ 1D-myo-Inositol 1-phosphate [nucleus]. Inositol 1-phosphate nuclear transport (diffusion), no gene assigned. MetaNetX MNXR101573.
- Myo-Inositol hexakisphosphate [cytosol] ⇌ Myo-Inositol hexakisphosphate [nucleus]. Inositol hexakisphosphate nuclear transport  diffusion, no gene assigned. MetaNetX MNXR101585.
- 1D-myo-Inositol 1,4-bisphosphate [cytosol] ⇌ 1D-myo-Inositol 1,4-bisphosphate [nucleus]. Inositol 1,4-bisphosphate nuclear transport (diffusion), no gene assigned. MetaNetX MNXR101569.
- NAD+ [nucleus] ⇌ NAD+ [cytosol]. NAD transport  nuclear through pores, no gene assigned. MetaNetX MNXR101900.
- Ammonium [cytosol] ⇌ Ammonium [nucleus]. Ammonia nuclear transport, no gene assigned. Rhea 28749, 28748; MetaNetX MNXR101950.
- Phosphate [nucleus] ⇌ Phosphate [cytosol]. Phosphate transport, nuclear, no gene assigned. Rhea 32824, 32826; MetaNetX MNXR102871.
- Nicotinate D-ribonucleotide [cytosol] ⇌ Nicotinate D-ribonucleotide [nucleus]. NICRNT transport, nuclear trhough pore, no gene assigned. MetaNetX MNXR101961.
- NMN [cytosol] ⇌ NMN [nucleus]. NMN transport, nuclear trhough pore, no gene assigned. Rhea 28485, 28483; MetaNetX MNXR101972.
- 5 Diphosphoinositol pentakisphosphate [cytosol] ⇌ 5 Diphosphoinositol pentakisphosphate [nucleus]. 5-diphosphatidylinositol pentakisphosphate nuclear transport (diffusion), no gene assigned. MetaNetX MNXR103117.
- Superoxide anion [cytosol] ⇌ Superoxide anion [nucleus]. Superoxide anion transport via diffusion (nucleus), no gene assigned. MetaNetX MNXR102089.
- O2 [cytosol] ⇌ O2 [nucleus]. O2 transport (diffusion), nucleus, no gene assigned. MetaNetX MNXR102090.
- 4-oxo-retonoic acid [cytosol] ⇌ 4-oxo-retonoic acid [nucleus]. 4-oxo-retinoic acid transport, Nuclear, no gene assigned. MetaNetX MNXR102214.
- 13-cis-oxo-retinoic acid [cytosol] ⇌ 13-cis-oxo-retinoic acid [nucleus]. 13-cis-4-oxo-retinoic acid transport, Nuclear, no gene assigned. MetaNetX MNXR102215.
- Phosphatidate(2-) [cytosol] ⇌ Phosphatidate(2-) [nucleus]. Phosphatidate transport, nuclear, no gene assigned. MetaNetX MNXR102387.
- 1-phosphatidyl-1D-myo-inositol(1-) [cytosol] ⇌ 1-phosphatidyl-1D-myo-inositol(1-) [nucleus]. Phosphatidylinositol nuclear transport (diffusion), no gene assigned. Rhea 38693, 38691; MetaNetX MNXR102335.
- Phosphatidylinositol 4,5-bisphosphate [cytosol] ⇌ Phosphatidylinositol 4,5-bisphosphate [nucleus]. Phosphatidylinositol 4,5-bisphosphate nuclear transport (diffusion), no gene assigned. MetaNetX MNXR102331.
- 1-phosphatidyl-1D-myo-inositol 4-phosphate(3-) [cytosol] ⇌ 1-phosphatidyl-1D-myo-inositol 4-phosphate(3-) [nucleus]. Phosphatidylinositol 4-phosphate nuclear transport (diffusion), no gene assigned. MetaNetX MNXR102333.
- Peptidyl-L-lysine [extracellular space] ⇌ Peptidyl-L-lysine [nucleus]. Peptide (lysine) nuclear transport via diffusion, no gene assigned. MetaNetX MNXR102489.
- Diphosphate [cytosol] ⇌ Diphosphate [nucleus]. Transport reaction, no gene assigned. MetaNetX MNXR103112.
- 13-cis-retinoate [cytosol] ⇌ 13-cis-retinoate [nucleus]. 13-cis-retinoic acid transport, nuclear, no gene assigned. MetaNetX MNXR103427.
- Uridine [cytosol] ⇌ Uridine [nucleus]. Uridine  transport in nucleus, no gene assigned. MetaNetX MNXR105165.

Subsystem: Transport, Nuclear